An enzyme

[Reaction]
geranylgeraniol + [reduced NADPH---hemoprotein reductase] + O2 = 18-hydroxygeranylgeraniol + [oxidized NADPH---hemoprotein reductase] + H2O

[Reactions in KEGG]
Geranylgeraniol + [Reduced NADPH---hemoprotein reductase] + Oxygen <=> Plaunotol + [Oxidized NADPH---hemoprotein reductase] + H2O (R09122)

[Substrates]
geranylgeraniol; [reduced NADPH---hemoprotein reductase]; O2

[Products]
18-hydroxygeranylgeraniol; [oxidized NADPH---hemoprotein reductase]; H2O

[Pathways]
Diterpenoid biosynthesis (map00904)
Biosynthesis of secondary metabolites (map01110)

This enzyme is geranylgeraniol 18-hydroxylase.
EC 1.14.14.146
Class: Oxidoreductases > Acting on paired donors, with incorporation or reduction of molecular oxygen > With reduced flavin or flavoprotein as one donor, and incorporation of one atom of oxygen into the other donor
Systematic name: geranylgeraniol,[reduced NADPH---hemoprotein reductase]:oxygen oxidoreductase (18-hydroxylating)
Also called: GGOH-18-hydroxylase

[Comment]
A cytochrome P-450 (heme-thiolate) protein isolated from the plant Croton sublyratus.

[History]
EC 1.14.14.146 created 2009 as EC 1.14.13.110, transferred 2018 to EC 1.14.14.146

[References]
Tansakul P and De-Eknamkul W. Geranylgeraniol-18-hydroxylase: the last enzyme in the plaunotol biosynthetic pathway in Croton sublyratus. Phytochemistry 47:1241-1246 (1998)
